Organism: Homo sapiens

Regulation collected from pathway and interaction resources:
- SOX2 (Transcription factor SOX-2) induces transcription of [this gene product] [TransmiR; PMID 25156079]

Target: hsa-miR-942-5p
Identifier: MIMAT0004985